Ortholog: F420H2:quinone oxidoreductase subunit B/C
KEGG ortholog K22172
Symbol: fqoBC
EC: 1.1.98.4

Functional classification:
- KEGG Orthology (KO) > Not Included in Pathway or Brite > Unclassified: metabolism > Enzymes with EC numbers
- Enzymes > 1. Oxidoreductases > 1.1  Acting on the CH-OH group of donors > 1.1.98  With other, known, physiological acceptors > 1.1.98.4  F420H2:quinone oxidoreductase

Cross-references:
- COG: COG0377 COG0852
- GO: 0052755

References:
- Bruggemann H et al. Structure of the F420H2:quinone oxidoreductase of Archaeoglobus fulgidus identification and overproduction of the F420H2-oxidizing subunit. Eur J Biochem 267:5810-4 (2000) doi:10.1046/j.1432-1327.2000.01657.x
